Pathway figure: Simplified illustration of the kynurenine pathway in the gastrointestinal tract
Paper: Tryptophan Dietary Impacts Gut Barrier and Metabolic Diseases. Soraya Taleb. Front Immunol. 2019;10:2113. PMC6746884, F1

Caption: Simplified illustration of the kynurenine pathway in the gastrointestinal tract. Tryptophan (Trp) is predominantly converted into kynurenine (Kyn) pathway (KP) by the indoleamine 2,3-dioxygenase 1 (IDO). A small amount of Trp is converted by gut microbiota through the action of the enzyme tryptophanase, into indole, and its derivatives and into tryptamine. Indole metabolites could be converted in the liver into indoxyl sulfate. Another fraction of Trp is converted through Trp hydroxylase 1 (TpH 1) into serotonin.
